Reaction: N5-[(S)-citryl]-D-ornithine:citrate ligase (AMP, staphyloferrin A-forming)
KEGG reaction R12354

## Equation
N5-Citryl-D-ornithine + Citrate + ATP <=> Staphyloferrin A + AMP + Diphosphate

## Compounds
ATP (C00002, C10H16N5O13P3)
Diphosphate (C00013, H4P2O7)
AMP (C00020, C10H14N5O7P)
Citrate (C00158, C6H8O7)
N5-Citryl-D-ornithine (C22101, C11H18N2O8)
Staphyloferrin A (C22102, C17H24N2O14)

## Substrate-product pairs
N5-Citryl-D-ornithine / Staphyloferrin A (RC00064)
Citrate / Staphyloferrin A (RC00090)

## Pathways
Biosynthesis of various siderophores (map00975)
Metabolic pathways (map01100)
Biosynthesis of secondary metabolites (map01110)

## Modules
Staphyloferrin A biosynthesis, L-ornithine => staphyloferrin A (M00876)

## Enzymes
staphyloferrin A synthase (EC 6.3.2.57)

## Orthologs
staphyloferrin A synthase (sfnaB, K23447)

## Cross-references
RHEA: 59143

## References
Cotton JL et al. Identification and characterization of the Staphylococcus aureus gene cluster coding for staphyloferrin A. Biochemistry 48:1025-35 (2009) PMID:19138128
